# (L-Tryptophyl)adenylate + Peptidyl-carrier protein <=> AMP + L-Tryptophyl-[peptidyl-carrier protein]
KEGG reaction R12783

Equation
(L-Tryptophyl)adenylate + Peptidyl-carrier protein <=> AMP + L-Tryptophyl-[peptidyl-carrier protein]

Compounds
AMP (C00020, C10H14N5O7P)
Peptidyl-carrier protein (C21097, HSR)
(L-Tryptophyl)adenylate (C22391, C21H24N7O8P)
L-Tryptophyl-[peptidyl-carrier protein] (C22392, C11H11N2OSR)

Enzymes
L-tryptophan---[L-tryptophyl-carrier protein] ligase (EC 6.2.1.73)

Comment
the second step of two-step reaction (see R12784, R12782+R12783)

Cross-references
RHEA: 61799
